TGFB signaling
KEGG network variation map nt06507, Homo sapiens
Category: Pathway view; Signal transduction

Members
  TGF-beta signaling pathway (N00063): TGFB -> (TGFBR2+TGFBR1) -> (SMAD2,SMAD3) == SMAD4
  HBV HBx to TGF-beta signaling pathway (N00531): X -> TGFB -> (TGFBR2+TGFBR1) -> (SMAD2,SMAD3) == SMAD4
  HTLV-1 Tax to TGF-beta signaling pathway (N00507): TAX -| (SMAD2,SMAD3)
  Plasmin mediated activation of latent TGF-beta (N01460): PLG -> FBN1 == LTBP1/3/4 // TGFB
  Activin signaling pathway (N01456): INHBA -> ((ACVR2A,ACVR2B)+(ACVR1B,ACVR1C)) -> (SMAD2,SMAD3) == SMAD4
  Nodal signaling pathway (N01459): NODAL -> ((ACVR2A,ACVR2B)+(ACVR1B,ACVR1C)) -> (SMAD2,SMAD3) == SMAD4
  BMP signaling pathway (N01453): BMP -> ((ACVR2A,ACVR2B,BMPR2)+(BMPR1A,BMPR1B,ACVR1)) -> (SMAD1,SMAD5,SMAD9) == SMAD4
  BMP signaling pathway, BMP antagonist (N01428): (NOG,GREM,CHRD,NBL1) -| BMP
  BMP-HAMP signaling pathway (N01458): BMP2/6 -> ((ACVR2B,BMPR2)+(ACVR1,BMPR1A) -> (SMAD1,SMAD5,SMAD9) == SMAD4 => HAMP
  N01461: 
  BMP9/10 signaling pathway (N01426): BMP9/10 -> ((BMPR2,ACVR2A)+ACVRL1) -> (SMAD1,SMAD5,SMAD9) == SMAD4
  BMP9/10 signaling pathway, BMP9/10 coreceptor (N01462): ENG -> ((BMPR2,ACVR2A)+ACVRL1)
  BMP15 signaling pathway (N01455): BMP15 -> (BMPR2+BMPR1B) -> (SMAD1,SMAD5,SMAD9) == SMAD4
  AMH signaling pathway (N01454): AMH -> (AMHR2+(ACVR1,BMPR1A,BMPR1B)) -> (SMAD1,SMAD5,SMAD9) == SMAD4
  Myostatin signaling pathway (N01457): MSTN -> (ACVR2B+(ACVR1B,TGFBR1)) -> (SMAD1,SMAD5,SMAD9) == SMAD4

Diseases
  Loeys-Dietz syndrome (H00800)
  Brachydactyly (H00482)
  Hereditary hemochromatosis (H00211)
  Hereditary hemorrhagic telangiectasia (H00533)

Cross-references
  PATH: hsa04350
